IGF1 pathway

Organism: Homo sapiens
Source: NCI-Nature Pathway Interaction Database

Outcomes:
- apoptosis: inhibited by: BAD/14-3-3
- positive regulation of MAPKKK cascade: activated by: RAF1 {active}
- positive regulation of MAPKKK cascade: inhibited by: RAF1/14-3-3 E

Steps (the source gives no order; links and order are inferred where one step's product is used by another):

Reaction 1: Complex assembly
IGF-1R heterotetramer + IGF1 => IGF-1R heterotetramer/IGF1
Where:
  IGF-1R heterotetramer = complex of 2 IGF-1R alpha (IGF1R), 2 IGF-IR beta (IGF1R)
  IGF-1R heterotetramer/IGF1 = complex of 2 IGF1, 2 IGF-1R alpha (IGF1R), 2 IGF-IR beta (IGF1R)
References, PMID: 7540132, 1378290
Next: step 20, step 28, step 29, step 30, step 2

Reaction 2: Complex assembly
IRS1 + IGF-1R heterotetramer/IGF1 => IGF-1R heterotetramer/IGF1/IRS1 {form 1} [caveola]
Where:
  IGF-1R heterotetramer/IGF1/IRS1 {form 1} = complex of IRS1 {active, O4'-phospho-L-tyrosine}, 2 IGF1, 2 IGF-1R alpha (IGF1R), 2 IGF-IR beta (IGF1R)
References, PMID: 15003536
Next: step 17, step 15, step 18, step 4, step 6, step 14, step 3, step 19

Reaction 3: Complex assembly
IRS1/Crk => Crk {O4'-phospho-L-tyrosine} [cytoplasm] + IRS1
Enzyme or catalyst: IGF-1R heterotetramer/IGF1/IRS1 {form 1} [caveola]
Where:
  IRS1/Crk = complex of IRS1, Crk
References, PMID: 7534289, 8621590, 9480911
Next: step 15, step 2

Reaction 4: Complex assembly
GRB2/SOS1 {form 1} + IGF-1R heterotetramer/IGF1/IRS1 {form 1} [caveola] => IGF-1R heterotetramer/IGF1/IRS1/GRB2/Sos [caveola]
Where:
  GRB2/SOS1 {form 1} = complex of SOS1, Grb2
  IGF-1R heterotetramer/IGF1/IRS1/GRB2/Sos = complex of IRS1 {active, O4'-phospho-L-tyrosine}, SOS1, 2 IGF1, 2 IGF-1R alpha (IGF1R), 2 IGF-IR beta (IGF1R), Grb2
Next: step 5

Reaction 5
HRAS/GDP {inactive} => HRAS/GTP {active}
Enzyme or catalyst: IGF-1R heterotetramer/IGF1/IRS1/GRB2/Sos [caveola]
Where:
  HRAS/GDP {inactive} = complex of GDP, HRAS
  HRAS/GTP {active} = complex of HRAS, GTP
Next: step 22

Reaction 6
PI3K {form 2} => PI3K {active, form 1}
Location: plasma membrane
Enzyme or catalyst: IGF-1R heterotetramer/IGF1/IRS1 {form 1} [caveola]
Where:
  PI3K {form 2} = complex of P110-alpha (PIK3CA), PIK3R1
  PI3K {active, form 1} = complex of P110-alpha (PIK3CA), PIK3R1
References, PMID: 12538620
Next: step 13, step 7

Reaction 7
PDK1 (PDPK1) => PDK1 (PDPK1) {active}
Location: plasma membrane
Enzyme or catalyst: PI3K {active, form 1}
References, PMID: 12538620
Next: step 8, step 11, step 12

Reaction 8: Transport with reaction
Akt1 [cytoplasm] => Akt1 {active, O-phospho-L-threonine at 308, O-phospho-L-serine at 473, O4'-phospho-L-tyrosine at 474} [plasma membrane]
Enzyme or catalyst: PDK1 (PDPK1) {active} [plasma membrane]
References, PMID: 12538620
Next: step 23, step 9, apoptosis

Reaction 9
BAD => BAD {inactive, O-phospho-L-serine at 134}
Location: cytoplasm
Enzyme or catalyst: Akt1 {active, O-phospho-L-threonine at 308, O-phospho-L-serine at 473, O4'-phospho-L-tyrosine at 474} [plasma membrane]
References, PMID: 10490655, 9346240
Next: step 10, apoptosis

Reaction 10: Complex assembly
YWHAZ + BAD {inactive, O-phospho-L-serine at 134} [cytoplasm] => BAD/14-3-3
Where:
  BAD/14-3-3 = complex of BAD {inactive, O-phospho-L-serine at 134}, YWHAZ
References, PMID: 10490655, 16932738
Next: apoptosis

Reaction 11
p70S6K (RPS6KB1) => p70S6K (RPS6KB1) {active}
Enzyme or catalyst: PDK1 (PDPK1) {active} [plasma membrane]
References, PMID: 14550766, 12538620, 9748296, 15070696
Next: step 16

Reaction 12
PKC zeta (PRKCZ) => PKC zeta (PRKCZ) {active, O-phospho-L-threonine at 410}
Enzyme or catalyst: PDK1 (PDPK1) {active} [plasma membrane]
References, PMID: 14604996

Reaction 13: Complex assembly
Inputs: PI3K {active, form 1}
Location: plasma membrane

Reaction 14: Complex assembly
IRS2/Crk => Crk {O4'-phospho-L-tyrosine} [cytoplasm] + IRS2
Enzyme or catalyst: IGF-1R heterotetramer/IGF1/IRS1 {form 1} [caveola]
Where:
  IRS2/Crk = complex of IRS2, Crk
References, PMID: 8621590
Next: step 15

Reaction 15: Complex assembly
p130 CAS (BCAR1) + Crk {O4'-phospho-L-tyrosine} [cytoplasm] + paxillin (PXN) => Crk/p130 Cas/Paxillin {form 1}
Enzyme or catalyst: IGF-1R heterotetramer/IGF1/IRS1 {form 1} [caveola]
Where:
  Crk/p130 Cas/Paxillin {form 1} = complex of p130 CAS (BCAR1) {O4'-phospho-L-tyrosine}, Crk, paxillin (PXN) {O4'-phospho-L-tyrosine}
References, PMID: 9442079, 9346905, 9748296
Next: step 16

Reaction 16: Complex assembly
FAK (PTK2) [cytoplasm] + Crk/p130 Cas/Paxillin {form 1} => Crk/p130 Cas/Paxillin/FAK1
Enzyme or catalyst: p70S6K (RPS6KB1) {active}
Where:
  Crk/p130 Cas/Paxillin/FAK1 = complex of FAK (PTK2) {active, O4'-phospho-L-tyrosine}, p130 CAS (BCAR1) {O4'-phospho-L-tyrosine}, Crk, paxillin (PXN) {O4'-phospho-L-tyrosine}
References, PMID: 9748296

Reaction 17: Complex assembly
SHP2 (PTPN11) + IGF-1R heterotetramer/IGF1/IRS1 {form 1} [caveola] => IGF-1R heterotetramer/IGF1/IRS1/Shp2 {form 2} [caveola]
Where:
  IGF-1R heterotetramer/IGF1/IRS1/Shp2 {form 2} = complex of IRS1 {active, O4'-phospho-L-tyrosine}, 2 IGF1, SHP2 (PTPN11) {active, O4'-phospho-L-tyrosine}, 2 IGF-1R alpha (IGF1R), 2 IGF-IR beta (IGF1R)
References, PMID: 11572799

Reaction 18
SHP2 (PTPN11) => SHP2 (PTPN11) {active, O4'-phospho-L-tyrosine}
Enzyme or catalyst: IGF-1R heterotetramer/IGF1/IRS1 {form 1} [caveola]
References, PMID: 7513703, 8505282, 8662827, 7642582

Reaction 19
CRKL => CRKL {O4'-phospho-L-tyrosine}
Enzyme or catalyst: IGF-1R heterotetramer/IGF1/IRS1 {form 1} [caveola]
References, PMID: 9346905

Reaction 20: Complex assembly
GRB2/SOS1/SHC + IGF-1R heterotetramer/IGF1 => IGF-1R heterotetramer/IGF1/GRB2/Sos/Shc
Where:
  GRB2/SOS1/SHC = complex of SHC (SHC1) {O4'-phospho-L-tyrosine at 239, O4'-phospho-L-tyrosine at 240, O4'-phospho-L-tyrosine at 317}, SOS1, Grb2
  IGF-1R heterotetramer/IGF1/GRB2/Sos/Shc = complex of SHC (SHC1) {O4'-phospho-L-tyrosine at 239, O4'-phospho-L-tyrosine at 240, O4'-phospho-L-tyrosine at 317}, SOS1, 2 IGF1, 2 IGF-1R alpha (IGF1R), 2 IGF-IR beta (IGF1R), Grb2
Next: step 25, step 21

Reaction 21
HRAS/GDP {inactive} => HRAS/GTP {active}
Enzyme or catalyst: IGF-1R heterotetramer/IGF1/GRB2/Sos/Shc
Next: step 22

Reaction 22
RAF1 => RAF1 {active}
Location: cytoplasm
Enzyme or catalyst: HRAS/GTP {active}
Next: step 23, positive regulation of MAPKKK cascade

Reaction 23
RAF1 {active} => RAF1 {inactive, O-phospho-L-serine at 259}
Location: cytoplasm
Enzyme or catalyst: Akt1 {active, O-phospho-L-threonine at 308, O-phospho-L-serine at 473, O4'-phospho-L-tyrosine at 474} [plasma membrane]
References, PMID: 12048182, 10576742
Next: step 24

Reaction 24: Complex assembly
14-3-3 E (YWHAE) + RAF1 {inactive, O-phospho-L-serine at 259} [cytoplasm] => RAF1/14-3-3 E
Where:
  RAF1/14-3-3 E = complex of RAF1 {inactive, O-phospho-L-serine at 259}, 14-3-3 E (YWHAE)
References, PMID: 12048182, 10576742
Next: positive regulation of MAPKKK cascade

Reaction 25: Complex assembly
IGF-1R heterotetramer/IGF1/GRB2/Sos/Shc + RACK1 => IGF-1R heterotetramer/IGF1/IRS1/GRB2/Sos/Shc/RACK1 [caveola]
Activated by: the process cell adhesion
Where:
  IGF-1R heterotetramer/IGF1/IRS1/GRB2/Sos/Shc/RACK1 = complex of SHC (SHC1) {O4'-phospho-L-tyrosine at 239, O4'-phospho-L-tyrosine at 240, O4'-phospho-L-tyrosine at 317}, IRS1 {active, O4'-phospho-L-tyrosine}, SOS1, RACK1, 2 IGF1, 2 IGF-1R alpha (IGF1R), 2 IGF-IR beta (IGF1R), Grb2
References, PMID: 11884618, 15611085
Next: step 26, step 27

Reaction 26
PKC mu (PRKD1) => PKC mu (PRKD1) {active, O4'-phospho-L-tyrosine}
Enzyme or catalyst: IGF-1R heterotetramer/IGF1/IRS1/GRB2/Sos/Shc/RACK1 [caveola]
References, PMID: 11884618

Reaction 27
PKC delta (PRKCD) => PKC delta (PRKCD) {active, O4'-phospho-L-tyrosine}
Enzyme or catalyst: IGF-1R heterotetramer/IGF1/IRS1/GRB2/Sos/Shc/RACK1 [caveola]
References, PMID: 11884618

Reaction 28: Complex assembly
PTP1B (PTPN1) [plasma membrane] + IGF-1R heterotetramer/IGF1 => IGF-1R heterotetramer/IGF1/PTP1B
Where:
  IGF-1R heterotetramer/IGF1/PTP1B = complex of PTP1B (PTPN1), 2 IGF1, 2 IGF-1R alpha (IGF1R), 2 IGF-IR beta (IGF1R)
References, PMID: 15976035, 11836447

Reaction 29: Complex assembly
IRS1/NCK2 [cytoplasm] + IGF-1R heterotetramer/IGF1 => IGF-1R heterotetramer/IGF1/IRS/Nck
Where:
  IRS1/NCK2 = complex of IRS1 {O4'-phospho-L-tyrosine}, NCK2
  IGF-1R heterotetramer/IGF1/IRS/Nck = complex of IRS1 {O4'-phospho-L-tyrosine}, 2 IGF1, 2 IGF-1R alpha (IGF1R), 2 IGF-IR beta (IGF1R), NCK2
References, PMID: 8265614

Reaction 30: Complex assembly
GRB10 [plasma membrane] + IGF-1R heterotetramer/IGF1 + SHC (SHC1) => IGF-1R heterotetramer/IGF1/SHC/GRB10
Where:
  IGF-1R heterotetramer/IGF1/SHC/GRB10 = complex of SHC (SHC1), GRB10 {O4'-phospho-L-tyrosine}, 2 IGF1, 2 IGF-1R alpha (IGF1R), 2 IGF-IR beta (IGF1R)
References, PMID: 9506989, 8798417, 8776723, 8764099

Genes (30): AKT1, BAD, BCAR1, CRK, CRKL, GRB10, GRB2, HRAS, IGF1R, IRS1, IRS2, NCK2, P01343, PDPK1, PIK3CA, PIK3R1, PRKCD, PRKCZ, PRKD1, PTK2, PTPN1, PTPN11, PXN, RACK1, RAF1, RPS6KB1, SHC1, SOS1, YWHAE, YWHAZ